Nucleosides isolated from Ophiocordyceps sinensis inhibit cigarette smoke extract-induced inflammation via the SIRT1–nuclear factor-κB/p65 pathway in RAW264.7 macrophages and in COPD mice.
Nucleosides isolated from Ophiocordyceps sinensis inhibit cigarette smoke extract-induced inflammation via the SIRT1–nuclear factor-κB/p65 pathway in RAW264.7 macrophages and in COPD mice. Xiao Sun, et al. Int J Chron Obstruct Pulmon Dis. 2018;13:2821-2832. PMC6136406, F8

Proposed therapeutic mechanism of the nucleosides on cigarette smoke extract-induced inflammation via the SIRT1–NF-κB/p65 pathway.Abbreviations: COPD, chronic obstructive pulmonary disease; IL-1β, interleukin-1β; IL-6, interleukin-6; NF-κB, nuclear factor-κB; NO, nitric oxide; SIRT1, silent information regulator 1; TNF-α, tumor necrosis factor-α.

Text mining of the figure suggests these Homo sapiens genes: SIRT1, IL1B, COPD
